CHD1L: pathway-derived functional interactions
Reactome functional interaction network. Organism: Homo sapiens.

- CHD1L is acted on by [catalysis] RNF111.
- CHD1L is acted on by [expression control] EP300, RAD21.
- CHD1L is functionally linked, without direction, to [same complex, shared input] CETN2, CUL4A, CUL4B, DDB1, DDB2, ERCC1, ERCC2, ERCC3, ERCC4, ERCC5, GTF2H1, GTF2H2, GTF2H3, GTF2H4, GTF2H5, PARP1, PCNA, POLD1, POLD2, POLD3, POLD4, POLK, RAD23B, RBX1, RFC1, RFC2, RFC3, RFC4, RFC5, RPA1, RPA2, RPA3, RPS27A, UBA52, UBB, UBC, XPA, XPC.
- CHD1L is functionally linked, without direction, to [same complex] SUMO1, SUMO2, SUMO3.
- CHD1L is functionally linked, without direction, to [shared input] UBE2N, UBE2V2.